# Sphingomyelin phosphodiesterase 2 (gene SMPD2, UniProt O60906, HMDBP01090, locus 6q21); also called Lyso-PAF-PLC, Lyso-platelet-activating factor-phospholipase C, N-SMase, Neutral sphingomyelinase, nSMase

Organism: Homo sapiens
EC: 3.1.4.12
Location: Membrane; Multi-pass membrane protein
General function: Involved in metal ion binding
Specific function: Converts sphingomyelin to ceramide. Hydrolyze 1-acyl-2-lyso-sn-glycero-3-phosphocholine (lyso-PC) and 1-O-alkyl-2-lyso-sn-glycero-3-phosphocholine (lyso-platelet-activating factor). The physiological substrate seems to be Lyso-PAF.
Domains: Exo_endo_phos (PF03372)

## Reactions
Sphingomyelin + Water = N-acylsphingosine + Phosphorylcholine (experimental data)
Sphingomyelin + Water = N-Acylsphingosine + Phosphorylcholine (experimental data; R02541)

## Pathways
sphingolipid metabolism

## Associated metabolites
Magnesium; SM(d18:1/18:0); Phosphorylcholine; Water; Cer(d18:1/12:0); Cer(d18:1/18:1(9Z)); Cer(d18:1/16:0); Cer(d18:1/18:0); Cer(d18:1/20:0); Cer(d18:1/22:0); Cer(d18:1/24:1(15Z)); Cer(d18:1/26:0); Cer(d18:1/24:0); Cer(d18:1/25:0); SM(d18:1/16:0); SM(d18:0/16:0); LysoPC(18:1(9Z)/0:0); Cer(d18:1/23:0); Dihydroceramide; Cer(t18:0/16:0); Cer(d18:0/12:0); Cer(d18:0/14:0); Cer(d18:0/16:0); Cer(d18:0/18:0); Cer(d18:0/18:1(11Z)); Cer(d18:0/18:1(9Z)); Cer(d18:0/20:0); Cer(d18:0/22:0); Cer(d18:0/22:1(13Z)); Cer(d18:0/23:0); Cer(d18:0/24:0); Cer(d18:0/24:1(15Z)); Cer(d18:0/25:0); Cer(d18:0/26:0); Cer(d18:0/26:1(17Z)); Cer(d18:1/14:0); Cer(d18:1/18:1(11Z)); Cer(d18:1/22:1(13Z)); LysoSM(d18:1); SM(d16:1/24:1(15Z)); SM(d17:1/24:0); SM(d17:1/24:1(15Z)); SM(d18:1/24:0); SM(d18:1/26:0); SM(d19:1/24:1(15Z)); LysoSM(d18:0); SM(d18:0/12:0); SM(d18:0/14:0); SM(d18:0/18:0); SM(d18:0/18:1(11Z)); SM(d18:0/18:1(9Z)); SM(d18:0/20:0); SM(d18:0/22:0); SM(d18:0/22:1(13Z)); SM(d18:0/23:0); SM(d18:0/24:0); SM(d18:0/24:1(15Z)); SM(d18:1/12:0); SM(d18:1/14:0); SM(d18:1/18:1(11Z)); SM(d18:1/18:1(9Z)); SM(d18:1/20:0); SM(d18:1/22:0); SM(d18:1/22:1(13Z)); SM(d18:1/23:0); SM(d18:1/24:1(15Z)); 3-O-Sulfogalactosylceramide (d18:1/24:0); Galabiosylceramide (d18:1/9Z-18:1); Galabiosylceramide (d18:1/16:0); Galabiosylceramide (d18:1/18:0); Galabiosylceramide (d18:1/20:0); Galabiosylceramide (d18:1/22:0); Galabiosylceramide (d18:1/24:1(15Z)); Galabiosylceramide (d18:1/26:1(17Z)); Galabiosylceramide (d18:1/26:0); Galabiosylceramide (d18:1/24:0); Galabiosylceramide (d18:1/25:0); LacCer(d18:1/12:0); LacCer(d18:1/24:1(15Z)); LacCer(d18:1/26:1(17Z)); LacCer(d18:1/26:0); LacCer(d18:1/25:0); Trihexosylceramide (d18:1/12:0); Trihexosylceramide (d18:1/9Z-18:1); Trihexosylceramide (d18:1/16:0); Trihexosylceramide (d18:1/18:0); Trihexosylceramide (d18:1/20:0); Trihexosylceramide (d18:1/22:0); Trihexosylceramide (d18:1/24:1(15Z)); Trihexosylceramide (d18:1/26:1(17Z)); Trihexosylceramide (d18:1/24:0); Trihexosylceramide (d18:1/25:0); Tetrahexosylceramide (d18:1/12:0); Tetrahexosylceramide (d18:1/9Z-18:1); Tetrahexosylceramide (d18:1/16:0); Tetrahexosylceramide (d18:1/18:0); Tetrahexosylceramide (d18:1/20:0); Tetrahexosylceramide (d18:1/22:0); Tetrahexosylceramide (d18:1/24:1(15Z)); Tetrahexosylceramide (d18:1/26:1(17Z)); Tetrahexosylceramide (d18:1/26:0); Tetrahexosylceramide (d18:1/24:0); Tetrahexosylceramide (d18:1/25:0); GlcCer(d18:1/12:0); GlcCer(d18:1/9Z-18:1); GlcCer(d18:1/16:0); GlcCer(d18:1/18:0); GlcCer(d18:1/20:0); GlcCer(d18:1/22:0); GlcCer(d18:1/24:1(15Z)); GlcCer(d18:1/26:1(17Z)); GlcCer(d18:1/26:0); GlcCer(d18:1/24:0); GlcCer(d18:1/25:0); LacCer(d18:1/16:0); Galactosylceramide (d18:1/16:0); Galactosylceramide (d18:1/18:0); Galactosylceramide (d18:1/20:0); Galactosylceramide (d18:1/22:0); Galactosylceramide (d18:1/24:1(15Z)); Galactosylceramide (d18:1/26:1(17Z)); Galactosylceramide (d18:1/18:1(9Z)); LacCer(d18:1/18:0); Lactosyceramide (d18:1/18:1(9Z)); LacCer(d18:1/22:0); LacCer(d18:1/24:0); Inositol-P-ceramide; Mannosyl-diinositol-phosphorylceramide; Mannosyl-inositol-phosphorylceramide; 3-O-Sulfogalactosylceramide (d18:1/12:0); 3-O-Sulfogalactosylceramide (d18:1/14:0); 3-O-Sulfogalactosylceramide (d18:1/16:0); 3-O-Sulfogalactosylceramide (d18:1/18:0); 3-O-Sulfogalactosylceramide (d18:1/20:0); 3-O-Sulfogalactosylceramide (d18:1/22:0); 3-O-Sulfogalactosylceramide (d18:1/18:1(9Z)); 3-O-Sulfogalactosylceramide (d18:1/24:1(15Z)); 3-O-Sulfogalactosylceramide (d18:1/26:1(17Z)); Galactosylceramide (d18:1/12:0); Galactosylceramide (d18:1/14:0); SM(d18:1/26:1(17Z)); SM(d18:0/14:1(9Z)(OH)); SM(d18:0/16:1(9Z)(OH)); SM(d18:0/16:1(9Z)); SM(d18:0/20:2(11Z,14Z)); SM(d18:0/22:1(13Z)(OH)); SM(d18:0/22:2(13Z,16Z)(OH)); SM(d18:0/22:3(10Z,13Z,16Z)); SM(d18:0/24:1(15Z)(OH)); 1-O-Hexadecyl-sn-glycero-3-phosphocholine

## Gene Ontology
Biological process: nerve growth factor receptor signaling pathway; glycosphingolipid metabolic process; ceramide biosynthetic process; response to mechanical stimulus; sphingomyelin metabolic process; intracellular protein kinase cascade
Cellular component: integral to plasma membrane; caveola
Molecular function: metal ion binding; sphingomyelin phosphodiesterase activity

## References
PMID 14574404, PMID 15489334, PMID 9520418, PMID 10608884